Pathway figure: Duvelisib’s activity on PI3KD in malignant B-cells results in abrogation of down-stream signaling of the AKT/mTOR pathway thus inhibiting survival and chemotaxis
Paper: Oral PI3K-δ,γ Inhibitor for the Management of People with Chronic Lymphocytic Leukemia and Small Lymphocytic Lymphoma: A Narrative Review on Duvelisib. Ankit Shah, et al. Onco Targets Ther. 2021;14:2109-2119. PMC8006759, F1
Automatic matches of the figure's words to Homo sapiens gene names (unchecked): AKT2, AKT3, AKT1

Caption: Duvelisib’s activity on PI3Kδ in malignant B-cells results in abrogation of down-stream signaling of the AKT/mTOR pathway thus inhibiting survival and chemotaxis. Duvelisib’s activity on PI3Kγ results in decreased production of pro-survival cytokines from T-cells and tumor-associated myeloid cells. Created with BioRender.com.
